An enzyme

## Reaction
trimethylamine + 2 (ferricytochrome c)-subunit + H2O = trimethylamine N-oxide + 2 (ferrocytochrome c)-subunit + 2 H+

## Reactions in KEGG
Trimethylamine + 2 Ferricytochrome c + H2O <=> Trimethylamine N-oxide + 2 Ferrocytochrome c + 2 H+ (R02560)

## Substrates
trimethylamine; (ferricytochrome c)-subunit; H2O

## Products
trimethylamine N-oxide; (ferrocytochrome c)-subunit; H+

## Pathways
Methane metabolism (map00680)
Metabolic pathways (map01100)
Microbial metabolism in diverse environments (map01120)

This enzyme is trimethylamine-N-oxide reductase.
EC 1.7.2.3
Class: Oxidoreductases > Acting on other nitrogenous compounds as donors > With a cytochrome as acceptor
Systematic name: trimethylamine:cytochrome c oxidoreductase
Also called: TMAO reductase; TOR; torA (gene name); torZ (gene name); bisZ (gene name); trimethylamine-N-oxide reductase (cytochrome c)

## Comment
Contains bis(molybdopterin guanine dinucleotide)molybdenum cofactor. The reductant is a membrane-bound multiheme cytochrome c. Also reduces dimethyl sulfoxide to dimethyl sulfide.

## Orthologs
trimethylamine-N-oxide reductase (cytochrome c) (torA, K07811): E. coli torA
trimethylamine-N-oxide reductase (cytochrome c) (torZ, K07812): E. coli torZ

## History
EC 1.7.2.3 created 2002, modified 2018

## References
Arata H et al. Purification and properties of trimethylamine N-oxide reductase from aerobic photosynthetic bacterium Roseobacter denitrificans. J Biochem (Tokyo) 112:470-5 (1992) PMID:1337081
Knablein J et al. Isolation, cloning, sequence analysis and X-ray structure of dimethyl sulfoxide/trimethylamine N-oxide reductase from Rhodobacter capsulatus. Biol Chem 378:293-302 (1997) PMID:9165084
Czjzek M et al. Crystal structure of oxidized trimethylamine N-oxide reductase from Shewanella massilia at 2.5 A resolution. J Mol Biol 284:435-47 (1998) PMID:9813128
Gon S et al. Electron transfer and binding of the c-type cytochrome TorC to the trimethylamine N-oxide reductase in Escherichia coli. J Biol Chem 276:11545-51 (2001) PMID:11056172
Zhang L et al. Structure of the molybdenum site of Escherichia coli trimethylamine N-oxide reductase. Inorg Chem 47:1074-8 (2008) PMID:18163615
Yin QJ et al. High Hydrostatic Pressure Inducible Trimethylamine N-Oxide Reductase Improves the Pressure Tolerance of Piezosensitive Bacteria Vibrio fluvialis. Front Microbiol 8:2646 (2017) PMID:29375513
